inositol-1,3,4-trisphosphate 5/6-kinase
Rhea reaction RHEA:20940

Enzyme classification: EC 2.7.1.159, inositol-1,3,4-trisphosphate 5/6-kinase
Equation: 1D-myo-inositol 1,3,4-trisphosphate + ATP = 1D-myo-inositol 1,3,4,6-tetrakisphosphate + ADP + H(+)
Left side:
- 1D-myo-inositol 1,3,4-trisphosphate [1D-myo-inositol 1,3,4-trisphosphate(6−)]: CHEBI:58414; formula C6H9O15P3, charge -6; SMILES O=P([O-])([O-])O[C@H]1[C@H](O)[C@@H](O)[C@H](OP(=O)([O-])[O-])[C@@H](OP(=O)([O-])[O-])[C@H]1O
- ATP [ATP(4−)]: CHEBI:30616; formula C10H12N5O13P3, charge -4; SMILES Nc1ncnc2c1ncn2[C@@H]1O[C@H](COP(=O)([O-])OP(=O)([O-])OP(=O)([O-])[O-])[C@@H](O)[C@H]1O
Right side:
- 1D-myo-inositol 1,3,4,6-tetrakisphosphate [myo-inositol 1,3,4,6-tetrakisphosphate(8−)]: CHEBI:57660; formula C6H8O18P4, charge -8; SMILES O=P([O-])([O-])O[C@@H]1[C@@H](O)[C@H](OP(=O)([O-])[O-])[C@@H](OP(=O)([O-])[O-])[C@@H](O)[C@H]1OP(=O)([O-])[O-]
- ADP [ADP(3−)]: CHEBI:456216; formula C10H12N5O10P2, charge -3; SMILES Nc1ncnc2c1ncn2[C@@H]1O[C@H](COP(=O)([O-])OP(=O)([O-])[O-])[C@@H](O)[C@H]1O
- H(+) [hydron]: CHEBI:15378; formula H, charge 1; SMILES [H+]
Reaction SMILES (left to right): O=P([O-])([O-])O[C@H]1[C@H](O)[C@@H](O)[C@H](OP(=O)([O-])[O-])[C@@H](OP(=O)([O-])[O-])[C@H]1O.NC1=NC=NC2=C1N=CN2[C@@H]1O[C@H](COP(=O)([O-])OP(=O)([O-])OP(=O)([O-])[O-])[C@@H](O)[C@H]1O>>O=P([O-])([O-])O[C@@H]1[C@@H](O)[C@H](OP(=O)([O-])[O-])[C@@H](OP(=O)([O-])[O-])[C@@H](O)[C@H]1OP(=O)([O-])[O-].NC1=NC=NC2=C1N=CN2[C@@H]1O[C@H](COP(=O)([O-])OP(=O)([O-])[O-])[C@@H](O)[C@H]1O.[H+]
Status: approved, chemically balanced.
Gene Ontology function: GO:0052725 inositol-1,3,4-trisphosphate 6-kinase activity
Cross-references: MetaCyc 2.7.1.133-RXN; Reactome R-HSA-1855197.4; Reactome R-HSA-2267372.4; KEGG R03429

Enzymes curated in Swiss-Prot (28 proteins, 12 organisms):
- Arabidopsis thaliana (Mouse-ear cress): ITPK4, Inositol 1,3,4-trisphosphate 5/6-kinase 4 (O80568; experimental; PMID:17698066); ITPK2, Inositol-tetrakisphosphate 1-kinase 2 (O81893; experimental; PMID:17698066); ITPK1, Inositol-tetrakisphosphate 1-kinase 1 (Q9SBA5; experimental; PMID:9126335); ITPK3, Inositol-tetrakisphosphate 1-kinase 3 (Q9SUG3; experimental; PMID:17698066)
- Bos taurus (Bovine): ITPK1, Inositol-tetrakisphosphate 1-kinase (P0C0T1; physiological direction left-to-right and right-to-left; experimental; PMID:8662638)
- Entamoeba histolytica (strain ATCC 30459 / HM-1:IMSS / ABRM): ITPK1, Inositol-tetrakisphosphate 1-kinase (Q9XYQ1; experimental; PMID:10802324)
- Glycine max (Soybean) (Glycine hispida): ITPK1, Inositol-tetrakisphosphate 1-kinase 1 (A7X657; physiological direction left-to-right; experimental; PMID:18474240); ITPK2, Inositol-tetrakisphosphate 1-kinase 2 (A7X665; physiological direction left-to-right; experimental; PMID:18474240); ITPK3, Inositol-tetrakisphosphate 1-kinase 3 (A7X672; physiological direction left-to-right; experimental; PMID:18474240); ITPK4, Inositol-tetrakisphosphate 1-kinase 4 (A7X680; physiological direction left-to-right; experimental; PMID:18474240)
- Homo sapiens (Human): ITPK1, Inositol-tetrakisphosphate 1-kinase (Q13572; physiological direction left-to-right and right-to-left; experimental; PMID:11042108, PMID:17616525, PMID:8662638)
- Zea mays (Maize): ITPK1, Inositol-tetrakisphosphate 1-kinase 1 (Q84Y01; experimental; PMID:12586875)
- Danio rerio (Zebrafish) (Brachydanio rerio): itpk1, Inositol-tetrakisphosphate 1-kinase (Q7ZU91; physiological direction left-to-right and right-to-left; by similarity)
- Gallus gallus (Chicken): ITPK1, Inositol-tetrakisphosphate 1-kinase (Q5F480; physiological direction left-to-right and right-to-left; by similarity)
- Mus musculus (Mouse): Itpk1, Inositol-tetrakisphosphate 1-kinase (Q8BYN3; physiological direction left-to-right and right-to-left; by similarity)
- Oryza sativa subsp. indica (Rice): ITPK5, Inositol-tetrakisphosphate 1-kinase 5 (A0JJZ6; curator inference); ITPK4, Inositol-tetrakisphosphate 1-kinase 4 (A2X4M8; curator inference); ITPK1, Inositol-tetrakisphosphate 1-kinase 1 (A2Z4C5; curator inference); ITPK2, Inositol-tetrakisphosphate 1-kinase 2 (B8AJL9; curator inference); ITPK3, Inositol-tetrakisphosphate 1-kinase 3 (B8AR41; curator inference); ITPK6, Inositol-tetrakisphosphate 1-kinase 6 (B8BDK0; curator inference)
- Oryza sativa subsp. japonica (Rice): ITPK6, Inositol-tetrakisphosphate 1-kinase 6 (Q0J0B2; curator inference); ITPK2, Inositol-tetrakisphosphate 1-kinase 2 (Q10PL5; curator inference); ITPK1, Inositol-tetrakisphosphate 1-kinase 1 (Q33BI9; curator inference); ITPK4, Inositol-tetrakisphosphate 1-kinase 4 (Q6K7B8; curator inference); ITPK3, Inositol-tetrakisphosphate 1-kinase 3 (Q75GI4; curator inference); ITPK5, Inositol-tetrakisphosphate 1-kinase 5 (Q7XBW0; curator inference)
- Xenopus laevis (African clawed frog): itpk1, Inositol-tetrakisphosphate 1-kinase (Q7SY78; physiological direction left-to-right and right-to-left; by similarity)

Literature: PMID:17616525, PMID:17698066, PMID:8662638, PMID:9126335, PMID:10802324, PMID:15837423, PMID:15531582, PMID:11909533
